MNXR194772: xylan 1,4-beta-xylosidase

Reaction: D-xylotetraose (MNXM1108537) + H2O (WATER) = D-xylotriose (MNXM1364288) + beta-D-xylose (MNXM5071)
Mass and charge balanced.
Compounds:
- D-xylotetraose (MNXM1108537; chebi:62972), C20H34O17, charge 0, SMILES OC1OC[C@@H](O[C@@H]2OC[C@@H](O[C@@H]3OC[C@@H](O[C@@H]4OC[C@@H](O)[C@H](O)[C@H]4O)[C@H](O)[C@H]3O)[C@H](O)[C@H]2O)[C@H](O)[C@H]1O
- H2O (WATER; mnx:WATER), H2O, charge 0, SMILES [H]O[H]
- D-xylotriose (MNXM1364288; chebi:62783), C15H26O13, charge 0, SMILES OC1OC[C@@H](O[C@@H]2OC[C@@H](O[C@@H]3OC[C@@H](O)[C@H](O)[C@H]3O)[C@H](O)[C@H]2O)[C@H](O)[C@H]1O
- beta-D-xylose (MNXM5071; chebi:28161), C5H10O5, charge 0, SMILES O[C@@H]1[C@@H](O)[C@H](O)OC[C@H]1O
EC numbers: 3.2.1.37 (xylan 1,4-beta-xylosidase)

The same reaction in each source database:
- SABIO-RK 15310: H2O + Xylotetraose = beta-D-Xylose + Xylotriose
